probable acyl-CoA dehydrogenase (PA4994)

Organism: Pseudomonas aeruginosa PAO1
Location: Cytoplasmic
General function: oxidation-reduction process, metabolic process
Specific function: acyl-CoA dehydrogenase activity, flavin adenine dinucleotide binding, oxidoreductase activity, acting on the CH-CH group of donors

Reactions:
a 2,3,4-saturated fatty acyl CoA + an oxidized electron-transfer flavoprotein + H + => a trans-2-enoyl-CoA + a reduced electron-transfer flavoprotein
a 2,3,4-saturated fatty acyl CoA + an oxidized electron-transfer flavoprotein + H+ => a trans-2-enoyl-CoA + a reduced electron-transfer flavoprotein

Gene Ontology:
Function: acyl-CoA dehydrogenase activity; flavin adenine dinucleotide binding; oxidoreductase activity, acting on the CH-CH group of donors
Process: oxidation-reduction process; metabolic process